MNXR185779: reaction in the MetaNetX namespace

Reaction: an apicidin F-[acp] = Apicidin F + ACP
Not balanced or not checked.
Compounds:
- an apicidin F-[acp] (MNXM148167; metacycM:CPD-17990), C49H67N8O15PS*2, charge -2, SMILES [*]N[C@@H](COP(=O)([O-])OCC(C)(C)[C@@H](O)C(=O)NCCC(=O)NCCSC(=O)[C@H](CCCCCC(=O)[O-])NC(=O)[C@H]1CCCCN1C(=O)[C@H](CC1=CC=CC=C1)NC(=O)[C@@H](N)CC1=CN(OC)C2=CC=CC=C12)C([*])=O
- Apicidin F (MNXM148945; chebi:205282), C35H43N5O7, charge 0, SMILES CON1C=C(C[C@@H]2NC(=O)[C@H](CCCCCC(=O)O)NC(=O)[C@H]3CCCCN3C(=O)[C@H](CC3=CC=CC=C3)NC2=O)C2=C1C=CC=C2
- ACP (MNXM740696; seedM:cpd11493)

The same reaction in each source database:
- ModelSEED rxn44528: CPD-17990 = ACP + apicidin F
